Possible Homo sapiens genes, matched automatically to the figure's text: SHH

Caption: Hedgehog signaling pathway. In the absence of the binding of DHH, IHH, or SHH proteins to PTCH, phosphatidylinositol-4-phosphate PI(4)P binds to PTCH, thereby inhibiting the G protein-coupled SMO. SMO then interacts with SENP, resulting in the ubiquitination and degradation of the complex. When a ligand (DHH, IHH, SHH) binds to the CDO/BOC protein and the PTCH receptor, it triggers the activation of the G protein-coupled SMO receptor. This activation leads to the cleavage of Glis, releasing their active form from a protein complex in the cytoplasm. The activated protein is translocated in the nucleus, initiating the transcription of genes implicated in proliferation, migration, invasion, metastasis, and angiogenesis. DHH—Desert Hedgehog protein; IHH—Indian Hedgehog protein; SHH—Sonic Hedgehog protein; CDO/BOC—cysteine dioxygenase/brother of cysteine dioxygenase; PTCH—multitransmembrane protein patched; SMO—receptor smoothened; SENP—SUMO-specific peptidase protein; Glis—glioma-associated oncogene transcription factors
Paper: Molecular Mechanisms in Tumorigenesis of Hepatocellular Carcinoma and in Target Treatments—An Overview. Raluca-Margit Szilveszter, et al. Biomolecules. 2024 Jun;14(6). PMC11201617, F5
Pathway figure: Hedgehog signaling pathway
